MNXR198626: Lipid, flip-flop intracellular transport

Reaction: farnesyl diphosphate [side 1] = farnesyl diphosphate [side 2]
Mass and charge balanced. Transport between compartments.
Compounds:
- farnesyl diphosphate (MNXM1363834; chebi:50277), C15H28O7P2, charge 0, SMILES CC(C)=CCCC(C)=CCCC(C)=CCOP(=O)(O)OP(=O)(O)O

The same reaction in each source database:
- BiGG FRDPtc (Lipid, flip-flop intracellular transport): Farnesyl diphosphate [cytosol] = Farnesyl diphosphate [peroxisome]
- BiGG FRDPtcr (Transport of Farnesyl diphosphate into the endoplasmic reticulum): Farnesyl diphosphate [endoplasmic reticulum] = Farnesyl diphosphate [cytosol]
- BiGG FRDPth (Farnesyl pyrophosphate transport): Farnesyl diphosphate [cytosol] = Farnesyl diphosphate [chloroplast]
- BiGG FRDPtm (Farnesyl diphosphate transport mitochondrial): Farnesyl diphosphate [mitochondrion] = Farnesyl diphosphate [cytosol]
- BiGG FRDPtr (Lipid, flip-flop intracellular transport): Farnesyl diphosphate [endoplasmic reticulum] = Farnesyl diphosphate [peroxisome]
